Organism: Homo sapiens
Source: CORUM
Cell line: HEK293 cells
Purification: coimmunoprecipitation; tandem affinity purification
Reference: PMID 20864041

Subunits (2):
- PJA1 (praja ring finger ubiquitin ligase 1): E3 ubiquitin-protein ligase Praja-1
- NSMCE3 (NSE3 component of SMC5/6 complex): Non-structural maintenance of chromosomes element 3 homolog

Complex: NSMCE3-PJA1 complex
Synonyms: MAGEG1-PJA1 complex
Functions: ubiquitin ligase complex
